Reactions with no subsystem in Komagataella pastoris (part 3 of 3)
Subsystem of OptFlux repository model PpaMBEL1254, a genome-scale metabolic model of Komagataella pastoris. It holds 878 reactions.

594. R00483
   c120 + ATP C10H12N5O13P3 + Coenzyme A <=> c120coa + AMP C10H12N5O7P + Diphosphate  (peroxisome)

595. R01029
   c120coa + H2O => Coenzyme A + H+ + c120  (peroxisome)

596. R00108
   a_3ohdcoa + Coenzyme A => Acetyl-CoA + c140coa  (peroxisome)

597. R00129
   c140coa + O2 => H2O2 + Trans-Tetradec-2-enoyl-CoA  (peroxisome)

598. R00437
   a_3htdcoa <=> Trans-Tetradec-2-enoyl-CoA + H2O  (peroxisome)

599. R00484
   c140 + ATP C10H12N5O13P3 + Coenzyme A <=> c140coa + AMP C10H12N5O7P + Diphosphate  (peroxisome)

600. R01031
   H2O + c140coa => Coenzyme A + H+ + c140  (peroxisome)

601. R00109
   a_3ohodcoa + Coenzyme A => Acetyl-CoA + c160coa  (peroxisome)

602. R00130
   c160coa + O2 => H2O2 + Trans-Hexadec-2-enoyl-CoA  (peroxisome)

603. R00438
   a_3hhdcoa <=> Trans-Hexadec-2-enoyl-CoA + H2O  (peroxisome)

604. R00486
   c160 + ATP C10H12N5O13P3 + Coenzyme A <=> c160coa + AMP C10H12N5O7P + Diphosphate  (peroxisome)

605. R01030
   c160coa + H2O => Coenzyme A + H+ + c160  (peroxisome)

606. R00131
   c180coa + O2 => H2O2 + Trans-Octadec-2-enoyl-CoA  (peroxisome)

607. R00439
   a_3hodcoa <=> Trans-Octadec-2-enoyl-CoA + H2O  (peroxisome)

608. R00135
   Citrate <=> Isocitrate  (cytosol)

609. R00737
   Isocitrate + Nicotinamide adenine dinucleotide phosphate => 2-Oxoglutarate + CO2 + Nicotinamide adenine dinucleotide phosphate - reduced  (cytosol)

610. R00740
   Isocitrate => Glyoxylate + Succinate  (cytosol)

611. R00139
   FMN C17H19N4O9P + H2O => Phosphate + Riboflavin C17H20N4O6  (extracellular space)

612. R00144
   Acetate + ATP C10H12N5O13P3 + Coenzyme A => Acetyl-CoA + AMP C10H12N5O7P + Diphosphate  (peroxisome)

613. R00153
   AMP C10H12N5O7P + ATP C10H12N5O13P3 <=> 2 ADP C10H12N5O10P2  (cytosol)

614. R00154
   AMP C10H12N5O7P + ATP C10H12N5O13P3 <=> 2 ADP C10H12N5O10P2  (mitochondrion)

615. R00155
   AMP C10H12N5O7P + GTP C10H12N5O14P3 <=> ADP C10H12N5O10P2 + GDP C10H12N5O11P2  (cytosol)

616. R00156
   AMP C10H12N5O7P + GTP C10H12N5O14P3 <=> ADP C10H12N5O10P2 + GDP C10H12N5O11P2  (mitochondrion)

617. R00158
   AMP C10H12N5O7P + ITP C10H11N4O14P3 <=> ADP C10H12N5O10P2 + IDP C10H11N4O11P2  (mitochondrion)

618. R00160
   ATP C10H12N5O13P3 => CAMP C10H11N5O6P + Diphosphate  (cytosol)

619. R00200
   H+ + Nicotinamide adenine dinucleotide - reduced + Phenylacetaldehyde => a_2phetoh + Nicotinamide adenine dinucleotide  (mitochondrion)

620. R00203
   H+ + Indole 3 acetaldehyde C10H9NO + Nicotinamide adenine dinucleotide - reduced => Indole 3 ethanol C10H11NO + Nicotinamide adenine dinucleotide  (mitochondrion)

621. R00209
   H2O + Indole 3 acetaldehyde C10H9NO + Nicotinamide adenine dinucleotide => 2 H+ + Indole 3 acetate C10H8NO2 + Nicotinamide adenine dinucleotide - reduced  (mitochondrion)

622. R00211
   H2O + Indole 3 acetaldehyde C10H9NO + Nicotinamide adenine dinucleotide phosphate => 2 H+ + Indole 3 acetate C10H8NO2 + Nicotinamide adenine dinucleotide phosphate - reduced  (mitochondrion)

623. R00213
   Acetaldehyde + H2O + Nicotinamide adenine dinucleotide => Acetate + 2 H+ + Nicotinamide adenine dinucleotide - reduced  (mitochondrion)

624. R00215
   Acetaldehyde + H2O + Nicotinamide adenine dinucleotide phosphate => Acetate + 2 H+ + Nicotinamide adenine dinucleotide phosphate - reduced  (mitochondrion)

625. R00217
   Allantoin + H2O <=> Allantoate + H+  (cytosol)

626. R00223
   a_4gudbd + H2O => a_4gudbutn + Ammonium  (cytosol)

627. R00224
   H2O + 2 Phenylacetamide C8H9NO => Ammonium + Phenylacetic acid  (cytosol)

628. R00225
   H2O + Indole 3 acetamide C10H10N2O => Indole 3 acetate C10H8NO2 + Ammonium  (cytosol)

629. R00226
   AMP C10H12N5O7P + H+ + H2O => IMP C10H11N4O8P + Ammonium  (cytosol)

630. R00227
   AMP C10H12N5O7P + H2O => Adenine + Alpha-D-Ribose 5-phosphate  (cytosol)

631. R00235
   arabD + Nicotinamide adenine dinucleotide phosphate => D Arabinono 1 4 lactone C5H8O5 + H+ + Nicotinamide adenine dinucleotide phosphate - reduced  (cytosol)

632. R00234
   D Arabinono 1 4 lactone C5H8O5 + O2 <=> ertascbD + H2O2  (cytosol)

633. R00238
   arabL + H+ + Nicotinamide adenine dinucleotide phosphate - reduced => L Arabinitol C5H12O5 + Nicotinamide adenine dinucleotide phosphate  (cytosol)

634. R00246
   argL + ATP C10H12N5O13P3 + TRNA(Arg) => AMP C10H12N5O7P + L-Arginyl-tRNA(Arg) + Diphosphate  (mitochondrion)

635. R00250
   asnL + H2O => aspL + Ammonium  (extracellular space)

636. R00257
   asnL + ATP C10H12N5O13P3 + TRNA Asn C10H17O10PR2 => AMP C10H12N5O7P + L-Asparaginyl-tRNA(Asn) + Diphosphate  (mitochondrion)

637. R00272
   aspL + ATP C10H12N5O13P3 + TRNA(Asp) => AMP C10H12N5O7P + L-Aspartyl-tRNA(Asp) + Diphosphate  (mitochondrion)

638. R00273
   athrL + Nicotinamide adenine dinucleotide phosphate <=> a_2aobut + H+ + Nicotinamide adenine dinucleotide phosphate - reduced  (cytosol)

639. R00231
   a_2aobut + H+ => Aminoacetone + CO2  (cytosol)

640. R00096
   Aminoacetone + H2O + O2 => H2O2 + Methylglyoxal + Ammonium  (cytosol)

641. R00635
   a_2aobut + Coenzyme A => Acetyl-CoA + Glycine  (cytosol)

642. R00275
   ADP C10H12N5O10P2 + ATP C10H12N5O13P3 + H+ => P1,P4-Bis(5'-adenosyl) tetraphosphate + Phosphate  (cytosol)

643. R00232
   P1,P4-Bis(5'-adenosyl) tetraphosphate + H2O <=> 2 ADP C10H12N5O10P2 + 2 H+  (cytosol)

644. R00276
   ADP C10H12N5O10P2 + GTP C10H12N5O14P3 + H+ => P1 5 adenosyl P4 5 guanosyl tetraphosphate C20H24N10O20P4 + Phosphate  (cytosol)

645. R00277
   GDP C10H12N5O11P2 + GTP C10H12N5O14P3 + H+ => P1,P4-Bis(5'-guanosyl) tetraphosphate + Phosphate  (cytosol)

646. R00278
   ATP C10H12N5O13P3 + 2 H2O => AMP C10H12N5O7P + 2 H+ + 2 Phosphate  (cytosol)

647. R00279
   ATP C10H12N5O13P3 + H2O => ADP C10H12N5O10P2 + H+ + Phosphate  (cytosol)

648. R00291
   Dethiobiotin + Sulfur <=> Biotin + 2 H+  (cytosol)

649. R00286
   ATP C10H12N5O13P3 + Biotin + H+ => Biotinyl 5 AMP C20H27N7O9PS + Diphosphate  (cytosol)

650. R00295
   Ergosta 5 7 22 24 28 tetraen 3beta ol C28H42O + H+ + Nicotinamide adenine dinucleotide phosphate - reduced => Ergosterol C28H44O + Nicotinamide adenine dinucleotide phosphate  (endoplasmic reticulum)

651. R00304
   2 H2O2 => 2 H2O + O2  (cytosol)

652. R00305
   2 H2O2 => 2 H2O + O2  (peroxisome)

653. R00333
   Coenzyme A + H2O => 2 H+ + Pantetheine 4'-phosphate + Adenosine 3',5'-bisphosphate  (peroxisome)

654. R00353
   O-Acetyl-L-serine + Hydrogen sulfide => Acetate + cysL + H+  (cytosol)

655. R00357
   cystL + H2O => hcysL + Ammonium + Pyruvate  (peroxisome)

656. R00377
   D-Erythrose 4-phosphate + H2O + Phosphoenolpyruvate => a_2dda7p + Phosphate  (mitochondrion)

657. R00391
   Dihydroneopterin => a_2ahhmp + Glycolaldehyde + H+  (mitochondrion)

658. R00395
   a_2ahhmp + a_4abz => Dihydropteroate + H2O  (mitochondrion)

659. R00717
   a_2ahhmp + ATP C10H12N5O13P3 => a_2ahhmd + AMP C10H12N5O7P + H+  (mitochondrion)

660. R00544
   a_2ahhmd + a_4abz => Dihydropteroate + Diphosphate  (mitochondrion)

661. R00411
   Dolichyl phosphate D mannose C21H38O9P => Dolichol phosphate C15H27O4P + H+ + Mannan C6H10O5  (endoplasmic reticulum)

662. R00419
   a_2dhp + H+ + Nicotinamide adenine dinucleotide phosphate - reduced => Nicotinamide adenine dinucleotide phosphate + pantR  (mitochondrion)

663. R00420
   ATP C10H12N5O13P3 + Deoxyribose C5H10O4 => a_2dr5p + ADP C10H12N5O10P2 + H+  (cytosol)

664. R00434
   a_3hxccoa <=> Trans Hexacos 2 enoyl CoA C47H80N7O17P3S + H2O  (peroxisome)

665. R00444
   H2O + Pectin C6H7O6 => D-Galacturonate  (extracellular space)

666. R00449
   ATP C10H12N5O13P3 + Ethanolamine => ADP C10H12N5O10P2 + Ethanolamine phosphate C2H7NO4P + H+  (cytosol)

667. R00485
   c141 + ATP C10H12N5O13P3 + Coenzyme A <=> c141coa + AMP C10H12N5O7P + Diphosphate  (peroxisome)

668. R00497
   c141coa + 6 Coenzyme A + 6 H2O + 6 Nicotinamide adenine dinucleotide + Nicotinamide adenine dinucleotide phosphate - reduced + 6 O2 => 7 Acetyl-CoA + 5 H+ + 6 H2O2 + 6 Nicotinamide adenine dinucleotide - reduced + Nicotinamide adenine dinucleotide phosphate  (peroxisome)

669. R00498
   c141coa + 6 Coenzyme A + 6 H2O + 6 Nicotinamide adenine dinucleotide + 5 O2 => 7 Acetyl-CoA + 6 H+ + 5 H2O2 + 6 Nicotinamide adenine dinucleotide - reduced  (peroxisome)

670. R00487
   c161 + ATP C10H12N5O13P3 + Coenzyme A <=> c161coa + AMP C10H12N5O7P + Diphosphate  (peroxisome)

671. R00499
   c161coa + 7 Coenzyme A + 7 H2O + 7 Nicotinamide adenine dinucleotide + Nicotinamide adenine dinucleotide phosphate - reduced + 7 O2 => 8 Acetyl-CoA + 6 H+ + 7 H2O2 + 7 Nicotinamide adenine dinucleotide - reduced + Nicotinamide adenine dinucleotide phosphate  (peroxisome)

672. R00500
   c161coa + 7 Coenzyme A + 7 H2O + 7 Nicotinamide adenine dinucleotide + 6 O2 => 8 Acetyl-CoA + 7 H+ + 6 H2O2 + 7 Nicotinamide adenine dinucleotide - reduced  (peroxisome)

673. R00501
   c181coa + 8 Coenzyme A + 8 H2O + 8 Nicotinamide adenine dinucleotide + Nicotinamide adenine dinucleotide phosphate - reduced + 8 O2 => 9 Acetyl-CoA + 7 H+ + 8 H2O2 + 8 Nicotinamide adenine dinucleotide - reduced + Nicotinamide adenine dinucleotide phosphate  (peroxisome)

674. R00502
   c181coa + 8 Coenzyme A + 8 H2O + 8 Nicotinamide adenine dinucleotide + 7 O2 => 9 Acetyl-CoA + 8 H+ + 7 H2O2 + 8 Nicotinamide adenine dinucleotide - reduced  (peroxisome)

675. R00551
   ATP C10H12N5O13P3 + D-Fructose 1-phosphate => ADP C10H12N5O10P2 + D-Fructose 1,6-bisphosphate + H+  (cytosol)

676. R00553
   a_5fthf + ATP C10H12N5O13P3 => ADP C10H12N5O10P2 + 5,10-Methenyltetrahydrofolate + Phosphate  (cytosol)

677. R00555
   a_5fthf + ATP C10H12N5O13P3 + H2O => a_10fthf + ADP C10H12N5O10P2 + H+ + Phosphate  (cytosol)

678. R00564
   GDP-D-mannose + Beta D Mannosyldiacetylchitobiosyldiphosphodolichol C37H64N2O22P2 => GDP C10H12N5O11P2 + H+ + Alpha D mannosyl beta D mannosyl diacylchitobiosyldiphosphodolichol C43H74N2O27P2  (Golgi apparatus)

679. R00565
   GDP-D-mannose + Alpha D mannosyl beta D mannosyl diacylchitobiosyldiphosphodolichol C43H74N2O27P2 => GDP C10H12N5O11P2 + H+ + alpha D mannosyl 2 beta D mannosyl diacetylchitobiosyldiphosphodolichol C49H84N2O32P2  (Golgi apparatus)

680. R00562
   GDP-D-mannose + alpha D mannosyl 2 beta D mannosyl diacetylchitobiosyldiphosphodolichol C49H84N2O32P2 => GDP C10H12N5O11P2 + H+ + alpha D mannosyl 3 beta D mannosyl diacetylchitodiphosphodolichol C55H94N2O37P2  (Golgi apparatus)

681. R00563
   GDP-D-mannose + alpha D mannosyl 3 beta D mannosyl diacetylchitodiphosphodolichol C55H94N2O37P2 => GDP C10H12N5O11P2 + H+ + alpha D Mannosyl 4 beta D mannosyl diacetylchitobiosyldiphosphodolichol C61H104N2O42P2  (Golgi apparatus)

682. R00572
   L-Glutamate 5-semialdehyde <=> a_1pyr5c + H+ + H2O  (mitochondrion)

683. R00940
   a_1pyr5c + 2 H2O + Nicotinamide adenine dinucleotide => gluL + H+ + Nicotinamide adenine dinucleotide - reduced  (mitochondrion)

684. R00577
   D-Glucose 6-phosphate + Nicotinamide adenine dinucleotide phosphate => a_6pgl + H+ + Nicotinamide adenine dinucleotide phosphate - reduced  (endoplasmic reticulum)

685. R00604
   amy + H2O => glcD  (vacuole)

686. R00606
   star + Phosphate => amy + D-Glucose 1-phosphate  (cytosol)

687. R00663
   GTP C10H12N5O14P3 + H2O => 2-Amino-4-hydroxy-6-(erythro-1,2,3-trihydroxypropyl)dihydropteridine triphosphate + Formate + H+  (cytosol)

688. R00182
   2-Amino-4-hydroxy-6-(erythro-1,2,3-trihydroxypropyl)dihydropteridine triphosphate + 3 H2O => Dihydroneopterin + 2 H+ + 3 Phosphate  (cytosol)

689. R00409
   2-Amino-4-hydroxy-6-(erythro-1,2,3-trihydroxypropyl)dihydropteridine triphosphate + H2O => Dihydroneopterin monophosphate + H+ + Diphosphate  (cytosol)

690. R00664
   GTP C10H12N5O14P3 + 3 H2O => a_25dhpp + Formate + 2 H+ + Diphosphate  (cytosol)

691. R00421
   a_25dhpp + H+ + Nicotinamide adenine dinucleotide phosphate - reduced => a_25dthpp + Nicotinamide adenine dinucleotide phosphate  (cytosol)

692. R00422
   a_25dthpp + H+ + H2O => a_5aprbu + Ammonium  (cytosol)

693. R00983
   a_5aprbu + H2O => a_4r5au + Phosphate  (cytosol)

694. R00665
   GTP C10H12N5O14P3 + 2 H2O => GMP C10H12N5O8P + 2 H+ + 2 Phosphate  (cytosol)

695. R00678
   a_3hxccoa + Nicotinamide adenine dinucleotide <=> a_3ohxccoa + H+ + Nicotinamide adenine dinucleotide - reduced  (peroxisome)

696. R00679
   a_3odcoa + H+ + Nicotinamide adenine dinucleotide - reduced <=> a_3hdcoa + Nicotinamide adenine dinucleotide  (peroxisome)

697. R00680
   a_3oddcoa + H+ + Nicotinamide adenine dinucleotide - reduced <=> a_3hddcoa + Nicotinamide adenine dinucleotide  (peroxisome)

698. R00681
   a_3otdcoa + H+ + Nicotinamide adenine dinucleotide - reduced <=> a_3htdcoa + Nicotinamide adenine dinucleotide  (peroxisome)

699. R00682
   a_3ohdcoa + H+ + Nicotinamide adenine dinucleotide - reduced <=> a_3hhdcoa + Nicotinamide adenine dinucleotide  (peroxisome)

700. R00683
   a_3ohodcoa + H+ + Nicotinamide adenine dinucleotide - reduced <=> a_3hodcoa + Nicotinamide adenine dinucleotide  (peroxisome)

701. R00687
   Acetyl-CoA + 2-Oxoglutarate + H2O => Coenzyme A + H+ + 2 Hydroxybutane 1 2 4 tricarboxylate C7H7O7  (nucleus)

702. R00688
   CO2 + H2O <=> H+ + Bicarbonate  (cytosol)

703. R00689
   CO2 + H2O <=> H+ + Bicarbonate  (mitochondrion)

704. R00690
   CO2 + H2O <=> H+ + Bicarbonate  (nucleus)

705. R00307
   2 ATP C10H12N5O13P3 + glnL + H2O + Bicarbonate => 2 ADP C10H12N5O10P2 + Carbamoyl phosphate + gluL + 2 H+ + Phosphate  (nucleus)

706. R00700
   ATP C10H12N5O13P3 + D-Mannose => ADP C10H12N5O10P2 + H+ + D-Mannose 6-phosphate  (cytosol)

707. R00982
   D-Mannose 1-phosphate <=> D-Mannose 6-phosphate  (cytosol)

708. R00711
   ATP C10H12N5O13P3 + hisL + TRNA(His) => AMP C10H12N5O7P + L-Histidyl-tRNA(His) + Diphosphate  (mitochondrion)

709. R00712
   Coenzyme A + (R)-mevalonate + 2 Nicotinamide adenine dinucleotide phosphate <=> 2 H+ + Hydroxymethylglutaryl CoA C27H39N7O20P3S + 2 Nicotinamide adenine dinucleotide phosphate - reduced  (cytosol)

710. R00718
   a_1p3h5c + 2 H+ + Nicotinamide adenine dinucleotide - reduced => a_4hproLT + Nicotinamide adenine dinucleotide  (cytosol)

711. R00719
   a_1p3h5c + 2 H+ + Nicotinamide adenine dinucleotide phosphate - reduced => a_4hproLT + Nicotinamide adenine dinucleotide phosphate  (cytosol)

712. R00720
   a_4hproLT + Nicotinamide adenine dinucleotide => a_1p3h5c + 2 H+ + Nicotinamide adenine dinucleotide - reduced  (mitochondrion)

713. R00968
   a_1p3h5c + 2 H2O + Nicotinamide adenine dinucleotide => L erythro 4 Hydroxyglutamate C5H8NO5 + H+ + Nicotinamide adenine dinucleotide - reduced  (mitochondrion)

714. R00088
   a_4hglusa + H2O + Nicotinamide adenine dinucleotide <=> L erythro 4 Hydroxyglutamate C5H8NO5 + 2 H+ + Nicotinamide adenine dinucleotide - reduced  (mitochondrion)

715. R00969
   a_1p3h5c + H+ + H2O <=> a_4hglusa  (mitochondrion)

716. R00721
   a_4hproLT + Nicotinamide adenine dinucleotide phosphate => a_1p3h5c + 2 H+ + Nicotinamide adenine dinucleotide phosphate - reduced  (mitochondrion)

717. R00752
   ATP C10H12N5O13P3 + ileL + TRNA(Ile) => AMP C10H12N5O7P + L-Isoleucyl-tRNA(Ile) + Diphosphate  (cytosol)

718. R00753
   ATP C10H12N5O13P3 + ileL + TRNA(Ile) => AMP C10H12N5O7P + L-Isoleucyl-tRNA(Ile) + Diphosphate  (mitochondrion)

719. R00764
   a_3c2hmp + Nicotinamide adenine dinucleotide => a_3c4mop + H+ + Nicotinamide adenine dinucleotide - reduced  (cytosol)

720. R00929
   a_3c4mop + H+ => a_4mop + CO2  (cytosol)

721. R00765
   a_3c2hmp <=> a_2ippm + H2O  (cytosol)

722. R00769
   ATP C10H12N5O13P3 + Coenzyme A + Itaconate C5H4O4 <=> ADP C10H12N5O10P2 + Itaconyl CoA C26H35N7O19P3S + Phosphate  (mitochondrion)

723. R00772
   a_3oacoa + Coenzyme A => Acetyl-CoA + Acyl-CoA  (peroxisome)

724. R00774
   L Kynurenine C10H12N2O3 + H+ + Nicotinamide adenine dinucleotide phosphate - reduced + O2 => H2O + 3 Hydroxy L kynurenine C10H12N2O4 + Nicotinamide adenine dinucleotide phosphate  (cytosol)

725. R00018
   H2O + 3 Hydroxy L kynurenine C10H12N2O4 => a_3hanthrn + alaL  (cytosol)

726. R00067
   a_3hanthrn + O2 => 2 Amino 3 carboxymuconate semialdehyde C7H6NO5 + H+  (cytosol)

727. R01062
   2 Amino 3 carboxymuconate semialdehyde C7H6NO5 => H+ + H2O + Quinolinate  (cytosol)

728. R00784
   ATP C10H12N5O13P3 + leuL + TRNA(Leu) => AMP C10H12N5O7P + L-Leucyl-tRNA(Leu) + Diphosphate  (cytosol)

729. R00785
   ATP C10H12N5O13P3 + leuL + TRNA(Leu) => AMP C10H12N5O7P + L-Leucyl-tRNA(Leu) + Diphosphate  (mitochondrion)

730. R00791
   S Squalene 2 3 epoxide C30H50O => Lanosterol C30H50O  (cytosol)

731. R00789
   2 H+ + Lanosterol C30H50O + 3 Nicotinamide adenine dinucleotide phosphate - reduced + 3 O2 => a_44mctr + Formate + 4 H2O + 3 Nicotinamide adenine dinucleotide phosphate  (cytosol)

732. R00292
   a_44mctr + H+ + Nicotinamide adenine dinucleotide phosphate - reduced => a_44mzym + Nicotinamide adenine dinucleotide phosphate  (cytosol)

733. R00300
   a_44mzym + 3 H+ + 3 Nicotinamide adenine dinucleotide phosphate - reduced + 3 O2 => a_4mzym_int1 + 4 H2O + 3 Nicotinamide adenine dinucleotide phosphate  (cytosol)

734. R00296
   a_4mzym_int1 + Nicotinamide adenine dinucleotide => a_4mzym_int2 + CO2 + H+ + Nicotinamide adenine dinucleotide - reduced  (cytosol)

735. R00298
   a_4mzym_int2 + H+ + Nicotinamide adenine dinucleotide phosphate - reduced => a_4mzym + Nicotinamide adenine dinucleotide phosphate  (cytosol)

736. R00301
   a_4mzym + 3 H+ + 3 Nicotinamide adenine dinucleotide phosphate - reduced + 3 O2 => 4 H2O + 3 Nicotinamide adenine dinucleotide phosphate + Zymosterol intermediate 1 C28H44O3  (cytosol)

737. R00297
   Nicotinamide adenine dinucleotide + Zymosterol intermediate 1 C28H44O3 => CO2 + H+ + Nicotinamide adenine dinucleotide - reduced + Zymosterol intermediate 2 C27H42O  (cytosol)

738. R00299
   H+ + Nicotinamide adenine dinucleotide phosphate - reduced + Zymosterol intermediate 2 C27H42O => Nicotinamide adenine dinucleotide phosphate + Zymosterol C27H44O  (cytosol)

739. R00790
   2 H+ + Lanosterol C30H50O + 3 Nicotinamide adenine dinucleotide - reduced + 3 O2 => a_44mctr + Formate + 4 H2O + 3 Nicotinamide adenine dinucleotide  (cytosol)

740. R00797
   ATP C10H12N5O13P3 + lysL + TRNA(Lys) => AMP C10H12N5O7P + L-Lysine-tRNA (Lys) + Diphosphate  (mitochondrion)

741. R00802
   GTP C10H12N5O14P3 + H+ + D-Mannose 1-phosphate => GDP-D-mannose + Diphosphate  (cytosol)

742. R00807
   Methylisocitrate => Pyruvate + Succinate  (mitochondrion)

743. R01129
   Flavin adenine dinucleotide oxidized + Succinate <=> Flavin adenine dinucleotide reduced + Fumarate  (mitochondrion)

744. R00548
   Flavin adenine dinucleotide reduced + Fumarate => Flavin adenine dinucleotide oxidized + Succinate  (mitochondrion)

745. R01130
   Ubiquinone 6 C39H58O4 + Succinate <=> Fumarate + Ubiquinol 6 C39H60O4  (mitochondrion)

746. R00560
   Fumarate + H2O <=> malL  (mitochondrion)

747. R00815
   malL + Nicotinamide adenine dinucleotide => CO2 + Nicotinamide adenine dinucleotide - reduced + Pyruvate  (mitochondrion)

748. R00816
   malL + Nicotinamide adenine dinucleotide phosphate => CO2 + Nicotinamide adenine dinucleotide phosphate - reduced + Pyruvate  (mitochondrion)

749. R00824
   ATP C10H12N5O13P3 + metL + TRNA(Met) => AMP C10H12N5O7P + L-Methionyl-tRNA (Met) + Diphosphate  (mitochondrion)

750. R00825
   ATP C10H12N5O13P3 + (R)-mevalonate => a_5pmev + ADP C10H12N5O10P2 + H+  (cytosol)

751. R00827
   GTP C10H12N5O14P3 + (R)-mevalonate => a_5pmev + GDP C10H12N5O11P2 + H+  (cytosol)

752. R00834
   ATP C10H12N5O13P3 + 1D myo Inositol 1 4 5 trisphosphate C6H9O15P3 => ADP C10H12N5O10P2 + H+ + 1D myo Inositol 1 4 5 6 tetrakisphosphate C6H8O18P4  (nucleus)

753. R00833
   ATP C10H12N5O13P3 + 1D myo Inositol 1 4 5 6 tetrakisphosphate C6H8O18P4 => ADP C10H12N5O10P2 + H+ + 1D myo Inositol 1 3 4 5 6 pentakisphosphate C6H7O21P5  (nucleus)

754. R00831
   ATP C10H12N5O13P3 + 1D myo Inositol 1 3 4 5 6 pentakisphosphate C6H7O21P5 => ADP C10H12N5O10P2 + H+ + Myo-Inositol hexakisphosphate  (nucleus)

755. R00835
   ATP C10H12N5O13P3 + 1D myo Inositol 1 4 5 trisphosphate C6H9O15P3 => ADP C10H12N5O10P2 + H+ + 1D myo Inositol 1 3 4 5 tetrakisphosphate C6H8O18P4  (nucleus)

756. R00832
   ATP C10H12N5O13P3 + 1D myo Inositol 1 3 4 5 tetrakisphosphate C6H8O18P4 => ADP C10H12N5O10P2 + H+ + 1D myo Inositol 1 3 4 5 6 pentakisphosphate C6H7O21P5  (nucleus)

757. R00853
   H+ + Nicotinamide adenine dinucleotide - reduced + Ubiquinone 6 C39H58O4 => Nicotinamide adenine dinucleotide + Ubiquinol 6 C39H60O4  (mitochondrion)

758. R00854
   ATP C10H12N5O13P3 + Nicotinamide adenine dinucleotide => ADP C10H12N5O10P2 + H+ + Nicotinamide adenine dinucleotide phosphate  (cytosol)

759. R00855
   ATP C10H12N5O13P3 + Nicotinamide adenine dinucleotide => ADP C10H12N5O10P2 + H+ + Nicotinamide adenine dinucleotide phosphate  (mitochondrion)

760. R00856
   H2O + Nicotinamide adenine dinucleotide => ADPribose C15H21N5O14P2 + H+ + Nicotinamide  (cytosol)

761. R00857
   H2O + Nicotinamide adenine dinucleotide => ADPribose C15H21N5O14P2 + H+ + Nicotinamide  (mitochondrion)

762. R00894
   H2O + Nicotinamide <=> Nicotinate + Ammonium  (mitochondrion)

763. R00865
   H+ + Nicotinate + 5-Phospho-alpha-D-ribose 1-diphosphate => Nicotinate D-ribonucleotide + Diphosphate  (mitochondrion)

764. R00858
   H2O + Nicotinamide adenine dinucleotide phosphate => Nicotinamide adenine dinucleotide + Phosphate  (cytosol)

765. R00859
   H2O + Nicotinamide adenine dinucleotide phosphate => Nicotinamide adenine dinucleotide + Phosphate  (mitochondrion)

766. R00862
   ATP C10H12N5O13P3 + Deamino-NAD+ + Ammonium => AMP C10H12N5O7P + H+ + Nicotinamide adenine dinucleotide + Diphosphate  (nucleus)

767. R00867
   ADP C10H12N5O10P2 + H2O => AMP C10H12N5O7P + H+ + Phosphate  (cytosol)

768. R00868
   GDP C10H12N5O11P2 + H2O => GMP C10H12N5O8P + H+ + Phosphate  (cytosol)

769. R00869
   GDP C10H12N5O11P2 + H2O => GMP C10H12N5O8P + H+ + Phosphate  (Golgi apparatus)

770. R00872
   ATP C10H12N5O13P3 + GDP C10H12N5O11P2 <=> ADP C10H12N5O10P2 + GTP C10H12N5O14P3  (cytosol)

771. R00889
   ATP C10H12N5O13P3 + H+ + NMN C11H14N2O8P => Nicotinamide adenine dinucleotide + Diphosphate  (mitochondrion)

772. R00902
   DCMP C9H12N3O7P + H2O => Deoxycytidine + Phosphate  (cytosol)

773. R00374
   Deoxycytidine + H+ + H2O => Deoxyuridine + Ammonium  (cytosol)

774. R00905
   DAMP C10H12N5O6P + H2O => dad2 + Phosphate  (cytosol)

775. R00906
   AMP C10H12N5O7P + H2O => Adenosine + Phosphate  (cytosol)

776. R00909
   GTP C10H12N5O14P3 + H2O => GDP C10H12N5O11P2 + H+ + Phosphate  (cytosol)

777. R00911
   2 H2O + Indole 3 acetonitrile C10H8N2 => Indole 3 acetate C10H8NO2 + Ammonium  (cytosol)

778. R00912
   Alpha Aminopropiononitrile C3H7N2 + 2 H2O => alaL + Ammonium  (cytosol)

779. R00913
   Gamma Amino gamma cyanobutanoate C5H8N2O2 + 2 H2O => gluL + Ammonium  (cytosol)

780. R00930
   a_3c4mop + H+ => a_4mop + CO2  (mitochondrion)

781. R00931
   H+ + Orotidine 5'-phosphate => CO2 + UMP C9H11N2O9P  (cytosol)

782. R00949
   a_35cimp + H2O => H+ + IMP C10H11N4O8P  (cytosol)

783. R00950
   a_35ccmp + H2O => CMP C9H12N3O8P + H+  (cytosol)

784. R00958
   ATP C10H12N5O13P3 + tag6pD => ADP C10H12N5O10P2 + H+ + tagdpD  (cytosol)

785. R00966
   a_2pg <=> a_3pg  (cytosol)

786. R00962
   a_3pg + Nicotinamide adenine dinucleotide => a_3php + H+ + Nicotinamide adenine dinucleotide - reduced  (cytosol)

787. R00974
   ATP C10H12N5O13P3 + pheL + TRNA(Phe) => AMP C10H12N5O7P + L-Phenylalanyl-tRNA(Phe) + Diphosphate  (cytosol)

788. R00975
   ATP C10H12N5O13P3 + pheL + TRNA(Phe) => AMP C10H12N5O7P + L-Phenylalanyl-tRNA(Phe) + Diphosphate  (mitochondrion)

789. R00996
   H2O + Diphosphate => H+ + 2 Phosphate  (cytosol)

790. R00997
   H2O + Diphosphate => H+ + 2 Phosphate  (mitochondrion)

791. R00998
   2 a_5aop => H+ + 2 H2O + Porphobilinogen  (cytosol)

792. R00019
   H2O + 4 Porphobilinogen => Hydroxymethylbilane + 4 Ammonium  (cytosol)

793. R01210
   Hydroxymethylbilane => H2O + Uroporphyrinogen III  (cytosol)

794. R01211
   4 H+ + Uroporphyrinogen III => 4 CO2 + Coproporphyrinogen III  (cytosol)

795. R00337
   Coproporphyrinogen III + 2 H+ + O2 => 2 CO2 + 2 H2O + Protoporphyrinogen IX  (cytosol)

796. R01007
   3 O2 + 2 Protoporphyrinogen IX => 6 H2O + 2 Protoporphyrin  (mitochondrion)

797. R00531
   Fe2+ + Protoporphyrin => 2 H+ + Protoheme C34H30FeN4O4  (mitochondrion)

798. R00697
   Farnesyl diphosphate + H2O + Protoheme C34H30FeN4O4 => Heme O C49H56FeN4O5 + Diphosphate  (mitochondrion)

799. R00696
   Heme O C49H56FeN4O5 + Nicotinamide adenine dinucleotide - reduced + O2 => H2O + Heme A C49H55FeN4O6 + Nicotinamide adenine dinucleotide  (mitochondrion)

800. R01008
   Isopentenyl diphosphate + All trans Pentaprenyl diphosphate C25H41O7P2 => All trans Hexaprenyl diphosphate C30H49O7P2 + Diphosphate  (mitochondrion)

801. R01016
   Nicotinamide adenine dinucleotide + proL => a_1pyr5c + 2 H+ + Nicotinamide adenine dinucleotide - reduced  (mitochondrion)

802. R01032
   H2O + c180coa => Coenzyme A + H+ + c180  (peroxisome)

803. R01039
   Adenosine + Phosphate <=> Adenine + Alpha-D-Ribose 1-phosphate  (mitochondrion)

804. R01042
   Guanosine + Phosphate <=> Guanine + Alpha-D-Ribose 1-phosphate  (mitochondrion)

805. R01050
   ATP C10H12N5O13P3 + Pyridoxine => ADP C10H12N5O10P2 + H+ + Pyridoxine 5'-phosphate  (cytosol)

806. R00953
   O2 + Pyridoxine 5'-phosphate <=> H2O2 + Pyridoxal 5'-phosphate  (cytosol)

807. R01051
   O2 + Pyridoxine <=> H2O2 + Pyridoxal  (cytosol)

808. R01049
   ATP C10H12N5O13P3 + Pyridoxal => ADP C10H12N5O10P2 + H+ + Pyridoxal 5'-phosphate  (cytosol)

809. R01052
   2 H2O + Ammonium + 0.5 O2 + Pyridoxal <=> 2 H2O2 + Pyridoxamine  (cytosol)

810. R01048
   ATP C10H12N5O13P3 + Pyridoxamine => ADP C10H12N5O10P2 + H+ + Pyridoxamine 5'-phosphate  (cytosol)

811. R00729
   H2O + Pyridoxamine 5'-phosphate => Phosphate + Pyridoxamine  (cytosol)

812. R01047
   H2O + O2 + Pyridoxamine 5'-phosphate => H2O2 + Ammonium + Pyridoxal 5'-phosphate  (cytosol)

813. R01055
   L-Glutamate 5-semialdehyde + H2O + Nicotinamide adenine dinucleotide phosphate => gluL + 2 H+ + Nicotinamide adenine dinucleotide phosphate - reduced  (mitochondrion)

814. R01066
   ATP C10H12N5O13P3 + Riboflavin C17H20N4O6 => ADP C10H12N5O10P2 + FMN C17H19N4O9P + H+  (mitochondrion)

815. R00541
   ATP C10H12N5O13P3 + FMN C17H19N4O9P + H+ => Flavin adenine dinucleotide oxidized + Diphosphate  (mitochondrion)

816. R01069
   ATP C10H12N5O13P3 + ribD => ADP C10H12N5O10P2 + H+ + Alpha-D-Ribose 5-phosphate  (cytosol)

817. R01073
   ADP C10H12N5O10P2 + TRDrd => DADP C10H12N5O9P2 + H2O + TRDox  (nucleus)

818. R01075
   GDP C10H12N5O11P2 + TRDrd => DGDP C10H12N5O10P2 + H2O + TRDox  (nucleus)

819. R01077
   CDP C9H12N3O11P2 + TRDrd => DCDP C9H12N3O10P2 + H2O + TRDox  (nucleus)

820. R01080
   ATP C10H12N5O13P3 + N Ribosylnicotinamide C11H15N2O5 => ADP C10H12N5O10P2 + H+ + NMN C11H14N2O8P  (cytosol)

821. R00888
   ATP C10H12N5O13P3 + H+ + NMN C11H14N2O8P => Nicotinamide adenine dinucleotide + Diphosphate  (cytosol)

822. R01089
   ATP C10H12N5O13P3 + H+ + Sulfate => Adenosine 5'-phosphosulfate + Diphosphate  (cytosol)

823. R00164
   Adenosine 5'-phosphosulfate + ATP C10H12N5O13P3 => ADP C10H12N5O10P2 + H+ + 3'-Phosphoadenylyl sulfate  (cytosol)

824. R01109
   ADP C10H12N5O10P2 + H+ + Sulfate <=> Adenosine 5'-phosphosulfate + Phosphate  (cytosol)

825. R01091
   H2O + Sphinganine 1 phosphate C18H39NO5P => Phosphate + Sphinganine C18H40NO2  (endoplasmic reticulum)

826. R01092
   H2O + Phytosphingosine 1 phosphate C18H39NO6P => Phosphate + Phytosphingosine C18H40NO3  (endoplasmic reticulum)

827. R01121
   H+ + Nicotinamide adenine dinucleotide phosphate - reduced + O2 + Squalene C30H50 => S Squalene 2 3 epoxide C30H50O + H2O + Nicotinamide adenine dinucleotide phosphate  (endoplasmic reticulum)

828. R01122
   H+ + Nicotinamide adenine dinucleotide - reduced + O2 + Squalene C30H50 => S Squalene 2 3 epoxide C30H50O + H2O + Nicotinamide adenine dinucleotide  (endoplasmic reticulum)

829. R01131
   Flavin adenine dinucleotide reduced + Ubiquinone 6 C39H58O4 <=> Flavin adenine dinucleotide oxidized + Ubiquinol 6 C39H60O4  (mitochondrion)

830. R01145
   H2O2 + TRDrd => 2 H2O + TRDox  (nucleus)

831. R01146
   H2O2 + TRDrd <=> 2 H2O + TRDox  (peroxisome)

832. R01147
   2 H2O + Thiamine diphosphate => H+ + 2 Phosphate + Thiamin  (extracellular space)

833. R01150
   H2O + Thiamin monophosphate => Phosphate + Thiamin  (extracellular space)

834. R01153
   athrL => Acetaldehyde + Glycine  (cytosol)

835. R01156
   thrL => a_2obut + Ammonium  (mitochondrion)

836. R00919
   a_2obut + Coenzyme A + Nicotinamide adenine dinucleotide => CO2 + Nicotinamide adenine dinucleotide - reduced + Propanoyl-CoA  (mitochondrion)

837. R01161
   ATP C10H12N5O13P3 + thrL + TRNA(Thr) => AMP C10H12N5O7P + Diphosphate + L-Threonyl-tRNA(Thr)  (mitochondrion)

838. R01180
   H2O + Trehalose => 2 glcD  (Golgi apparatus)

839. R01189
   ATP C10H12N5O13P3 + TRNA(Trp) + trpL => AMP C10H12N5O7P + Diphosphate + L-Tryptophanyl-tRNA(Trp)  (mitochondrion)

840. R01206
   ATP C10H12N5O13P3 + UMP C9H11N2O9P <=> ADP C10H12N5O10P2 + UDP C9H11N2O12P2  (nucleus)

841. R01079
   TRDrd + UDP C9H11N2O12P2 => DUDP C9H11N2O11P2 + H2O + TRDox  (nucleus)

842. R01217
   ATP C10H12N5O13P3 + DUMP C9H11N2O8P <=> ADP C10H12N5O10P2 + DUDP C9H11N2O11P2  (nucleus)

843. R01226
   ATP C10H12N5O13P3 + TRNA(Val) + valL => AMP C10H12N5O7P + Diphosphate + L-Valyl-tRNA(Val)  (cytosol)

844. R01227
   ATP C10H12N5O13P3 + TRNA(Val) + valL => AMP C10H12N5O7P + Diphosphate + L-Valyl-tRNA(Val)  (mitochondrion)

845. R01231
   ATP C10H12N5O13P3 + xyluD => ADP C10H12N5O10P2 + H+ + xu5p  (cytosol)

846. R01232
   H+ + Nicotinamide adenine dinucleotide phosphate - reduced + xyl => Nicotinamide adenine dinucleotide phosphate + Xylitol C5H12O5  (cytosol)

847. R01240
   CTP C9H12N3O14P3 + H+ + pa <=> cdpdag + Diphosphate  (mitochondrion)

848. R01235
   cdpdag + Glycerol 3-phosphate <=> CMP C9H12N3O8P + H+ + pgp  (mitochondrion)

849. R01272
   cdpdag + serL <=> CMP C9H12N3O8P + H+ + ps  (mitochondrion)

850. R01270
   H+ + ps => CO2 + pe  (mitochondrion)

851. R01253
   H2O + pgp => pg + Phosphate  (mitochondrion)

852. R01236
   cdpdag + pg => clpn + CMP C9H12N3O8P + H+  (mitochondrion)

853. R01241
   sbtD + Nicotinamide adenine dinucleotide <=> D-Fructose + Nicotinamide adenine dinucleotide - reduced + H+  (cytosol)

854. R00701
   ATP C10H12N5O13P3 + D-Fructose => ADP C10H12N5O10P2 + D-Fructose 6-phosphate + H+  (cytosol)

855. R01242
   manol + Nicotinamide adenine dinucleotide <=> D-Fructose + Nicotinamide adenine dinucleotide - reduced + H+  (cytosol)

856. R01262
   ATP C10H12N5O13P3 + ptd1ino => ADP C10H12N5O10P2 + H+ + ptd4ino  (nucleus)

857. R01264
   H2O + 0.005 ptd1ino => 0.02 c100 + 0.06 c120 + 0.5 Sn-Glycero-3-phospho-1-inositol + H+ + 0.27 c160 + 0.17 c161 + 0.05 c180 + 0.24 c181 + 0.1 c140  (extracellular space)

858. R01266
   H2O + 0.005 pc => 0.02 c100 + 0.06 c120 + 0.5 Sn-Glycero-3-phosphocholine + H+ + 0.27 c160 + 0.17 c161 + 0.05 c180 + 0.24 c181 + 0.1 c140  (extracellular space)

859. R01269
   H+ + ps => CO2 + pe  (Golgi apparatus)

860. R01293
   Methanol + O2 => Formaldehyde + H2O2  (peroxisome)

861. R01294
   Formaldehyde + xu5p => Glyceraldehyde 3-phosphate + Dihydroxyacetone  (peroxisome)

862. R01301
   rhamD => rhul  (cytosol)

863. R01302
   rhul + ATP C10H12N5O13P3 => rhulp + ADP C10H12N5O10P2  (cytosol)

864. R01305
   a_12pdo + Nicotinamide adenine dinucleotide => laldL + Nicotinamide adenine dinucleotide - reduced + H+  (cytosol)

865. R00157
   AMP C10H12N5O7P + ITP C10H11N4O14P3 <=> ADP C10H12N5O10P2 + IDP C10H11N4O11P2  (cytosol)

866. R00880
   ATP C10H12N5O13P3 + IDP C10H11N4O11P2 <=> ADP C10H12N5O10P2 + ITP C10H11N4O14P3  (cytosol)

867. R00310
   2 Ferrocytochrome c C42H53FeN8O6S2 + H2O2 => 2 Ferricytochrome c C42H52FeN8O6S2 + 2 H2O  (mitochondrion)

868. R00404
   2 Ferricytochrome c C42H52FeN8O6S2 + lacD => 2 Ferrocytochrome c C42H53FeN8O6S2 + Pyruvate  (mitochondrion)

869. R00568
   Dihydroxyacetone phosphate + H+ + Nicotinamide adenine dinucleotide - reduced => Glycerol 3-phosphate + Nicotinamide adenine dinucleotide  (mitochondrion)

870. R00569
   Flavin adenine dinucleotide oxidized + Glycerol 3-phosphate => Dihydroxyacetone phosphate + Flavin adenine dinucleotide reduced  (mitochondrion)

871. R00655
   Oxidized glutathione + H+ + Nicotinamide adenine dinucleotide phosphate - reduced => 2 Reduced glutathione + Nicotinamide adenine dinucleotide phosphate  (mitochondrion)

872. R00658
   2 Reduced glutathione + H2O2 <=> Oxidized glutathione + 2 H2O  (mitochondrion)

873. R00985
   H2O + 5 Diphosphoinositol pentakisphosphate C6H6O27P7 => H+ + Myo-Inositol hexakisphosphate + Phosphate  (cytosol)

874. R00986
   ATP C10H12N5O13P3 + Myo-Inositol hexakisphosphate => ADP C10H12N5O10P2 + 5 Diphosphoinositol pentakisphosphate C6H6O27P7  (cytosol)

875. R00987
   H2O + Diphosphoinositol tetrakisphosphate C6H7O24P6 => H+ + 1D myo Inositol 1 3 4 5 6 pentakisphosphate C6H7O21P5 + Phosphate  (cytosol)

876. R00988
   ATP C10H12N5O13P3 + 1D myo Inositol 1 3 4 5 6 pentakisphosphate C6H7O21P5 => ADP C10H12N5O10P2 + Diphosphoinositol tetrakisphosphate C6H7O24P6  (cytosol)

877. R01144
   H2O2 + TRDrd <=> 2 H2O + TRDox  (mitochondrion)

878. R01176
   H+ + Nicotinamide adenine dinucleotide phosphate - reduced + TRDox => Nicotinamide adenine dinucleotide phosphate + TRDrd  (mitochondrion)